Organism: Homo sapiens
Source: PhosphoSitePlus regulatory sites

Modified sites with a known effect (1):
- S83 phosphorylation: QHDDGRVsYPLCFIF | domain Cofilin_ADF | process: signaling pathway regulation | note: p38MAPK pathway | PMID 32123210

Protein: GMFB (glia maturation factor beta)
Protein type: Actin-binding; Inhibitor; Motility/polarity/chemotaxis
UniProt: P60983
